# Others
Organism: Homo sapiens
Source: CPAD, pathway category

Members (130):
ADGRF5, ANXA1, ARF6, ARHGDIA, ARL6IP5, ARMCX1, ARRDC3, AURKA, CASP9, CCR7, CDC42, CDC6, CDK1, CDK2AP1, CDKN2A, CEBPA, CFLAR, CHKA, CKAP2, CXCL5, CXCR4, DACT2, DDX3X, DEK, DEPTOR, DLC1, EAF2, EEF2K, EGF, EPHA1, EPHA4, ESR2, ETV4, FBXW7, FLI1, FOXA1, FOXP3, GLI1, GPR68, GSK3B, HDAC1, HELQ, HGF, HIF1A, HK2, HSP90B1, HSPA5, ID1, IDH1, IFNA13
IFNB1, IGF1, IKZF1, IL17A, IL25, IL6, JUN, KDM1A, KIF14, KLF4, KLF6, KLK5, KRT8, LGALS1, LRRC4, MACC1, MAPK7, MCRS1, MET, MSI2, MTOR, MUC1, MUC20, MUC4, MUS81, NAMPT, NANOG, NAV2, NGB, NOTCH1, NRP1, OGFR, ORAI1, ORAI3, PANX1, PINX1, PLCE1, PLK1, PLXNA1, PLXNB1, POSTN, POU2F1, POU5F1, PRL, PRNP, PRRT2, PSMA7, PTK2, PTTG1, RAB23
RABGEF1, RAC3, RAD21, RASSF1, RGS2, RHOA, ROBO1, SERPINA5, SH3BP1, SIRT6, SNAI1, SOX4, STAT3, TFPI2, TGFA, TGFB1, TNC, TNF, TNFAIP8, TP53BP2, TRAF4, TRIM16, TRIM29, TRPM7, TTBK2, TUG1, TXNDC5, UHRF1, WNT5A, ZBTB7A